Caption: Insulin increases activation of farnesyl transferase, which increases farnesylation of p21Ras. As a consequence, the pool of p21Ras-GTP is increased. This has the effect of amplifying growth factor signalling via the MAPK pathway. MEK, MAPK/ERK kinase.
Paper: Insulin resistance and hyperinsulinaemia in the development and progression of cancer. Ian F. Godsland. Clin Sci (Lond). 2009 Nov 23;118(Pt 5):315-332. PMC2782313, F3
Pathway figure: Insulin resistance and hyperinsulinaemia in the development and progression of cancer
